Curated chemical-gene interactions, Comparative Toxicogenomics Database
Organism: Homo sapiens

The compound results in decreased activity of protein:
- ABCB1 (PMID 15725475)

Interactions in context:
- the compound inhibits the reaction [Bucladesine affects the localization of ABCC2 protein] (PMID 29052767)
- the compound inhibits the reaction [Bucladesine results in increased expression of ABCC2 mRNA] (PMID 26049102)
- the compound inhibits the reaction [Bucladesine results in increased expression of ABCC2 protein] (PMID 26049102)
- the compound inhibits the reaction [[Phenylephrine results in increased activity of ADRA1A protein] which results in decreased transport of Potassium] (PMID 15365637)
- the compound inhibits the reaction [Bucladesine results in increased expression of ATF2 protein modified form] (PMID 26049102)
- the compound inhibits the reaction [Cilostazol results in increased activity of CASP3 protein] (PMID 20131233)
- the compound inhibits the reaction [Colforsin results in increased activity of CASP3 protein] (PMID 20131233)
- the compound affects the reaction [muscarinic toxin 7 binds to CHRM1 protein] (PMID 16439611)
- the compound promotes the reaction [Acetylcholine binds to CHRM1 protein] (PMID 10860942)
- the compound promotes the reaction [N-Methylscopolamine binds to CHRM1 protein] (PMID 10860942)
- Staurosporine affects the reaction [the compound promotes the reaction [N-Methylscopolamine binds to CHRM1 protein]] (PMID 10860942)
- the compound promotes the reaction [N-Methylscopolamine binds to CHRM2 protein] (PMID 10860942)
- the compound inhibits the reaction [Deferoxamine results in increased expression of CXCL8 protein] (PMID 17097691)
- the compound inhibits the reaction [isoeugenol results in increased expression of CXCL8 mRNA] (PMID 21969073)
- the compound inhibits the reaction [Bucladesine results in increased expression of GSTA1 mRNA] (PMID 26049102)
- the compound inhibits the reaction [Bucladesine results in increased expression of GSTA2 mRNA] (PMID 26049102)
- the compound inhibits the reaction [Bucladesine results in increased expression of GSTA3 mRNA] (PMID 26049102)
- the compound inhibits the reaction [Bucladesine results in increased expression of GSTA4 mRNA] (PMID 26049102)
- the compound inhibits the reaction [Dipyridamole promotes the reaction [IL1B protein results in increased abundance of Cyclic AMP]] (PMID 8904084)
- the compound inhibits the reaction [2-(2-fluorobenzamido)benzoate ethyl ester inhibits the reaction [N-Formylmethionine Leucyl-Phenylalanine results in increased expression of ITGAM protein]] (PMID 21457779)
- the compound inhibits the reaction [Bucladesine results in increased expression of JUN protein] (PMID 26049102)
- the compound inhibits the reaction [Bucladesine results in increased expression of JUN protein modified form] (PMID 26049102)
- the compound inhibits the reaction [Roflumilast inhibits the reaction [TGFB1 protein results in increased phosphorylation of MAPK1 protein]] (PMID 39197814)
- the compound inhibits the reaction [Terbutaline inhibits the reaction [Shiga Toxin results in increased expression of MAPK1 protein]] (PMID 11675405)
- the compound promotes the reaction [TGFB1 protein results in increased phosphorylation of MAPK1 protein] (PMID 39197814)
- the compound inhibits the reaction [Roflumilast inhibits the reaction [TGFB1 protein results in increased phosphorylation of MAPK3 protein]] (PMID 39197814)
- the compound inhibits the reaction [Terbutaline inhibits the reaction [Shiga Toxin results in increased expression of MAPK3 protein]] (PMID 11675405)
- the compound promotes the reaction [TGFB1 protein results in increased phosphorylation of MAPK3 protein] (PMID 39197814)
- the compound inhibits the reaction [Roflumilast inhibits the reaction [TGFB1 protein results in increased phosphorylation of SMAD3 protein]] (PMID 39197814)
- the compound promotes the reaction [TGFB1 protein results in increased phosphorylation of SMAD3 protein] (PMID 39197814)
- the compound inhibits the reaction [isoeugenol results in increased expression of SOCS3 mRNA] (PMID 21969073)
- the compound inhibits the reaction [Terbutaline inhibits the reaction [Shiga Toxin results in increased expression of TNF mRNA]] (PMID 11675405)
- the compound inhibits the reaction [Terbutaline results in decreased expression of TNF mRNA] (PMID 11675405)
- the compound inhibits the reaction [isoeugenol results in increased expression of ZFP36 protein] (PMID 21969073)

Effects on cell and tissue processes:
- the compound inhibits the reaction [2-(2-fluorobenzamido)benzoate ethyl ester inhibits the reaction [N-Formylmethionine Leucyl-Phenylalanine results in increased activation of protein kinase B activity]], in Neutrophils, Cells, Cultured (PMID 21457779)
- the compound inhibits the reaction [Bucladesine results in decreased apoptotic process], in Neutrophils (PMID 10770286)
- the compound inhibits the reaction [Cilostazol results in increased apoptotic process], in Synovial Membrane, Cells, Cultured (PMID 20131233)
- the compound inhibits the reaction [[Colforsin co-treated with 1-Methyl-3-isobutylxanthine] results in increased apoptotic process], in Synovial Membrane, Cells, Cultured (PMID 20131233)
- the compound inhibits the reaction [Cilostazol results in decreased cell cycle], in Synovial Membrane, Cells, Cultured (PMID 20131233)
- the compound inhibits the reaction [2-(4-(2-carboxyethyl)phenethylamino)-5'-N-ethylcarboxamidoadenosine inhibits the reaction [NPC1 mutant form results in increased cholesterol biosynthetic process]], in Neurons, Cell Line, Tumor (PMID 26631535)
- the compound inhibits the reaction [2-(4-(2-carboxyethyl)phenethylamino)-5'-N-ethylcarboxamidoadenosine inhibits the reaction [NPC1 mutant form results in increased cholesterol biosynthetic process]], in Oligodendroglia, Cell Line, Transformed (PMID 26631535)
- the compound inhibits the reaction [Cannabidiol inhibits the reaction [[[TNF protein co-treated with IFNG protein] affects macromolecule localization] which affects the localization of Dextrans]], in Caco-2 Cells (PMID 31054246)
- the compound inhibits the reaction [palmidrol inhibits the reaction [[[TNF protein co-treated with IFNG protein] affects macromolecule localization] which affects the localization of Dextrans]], in Caco-2 Cells (PMID 31054246)
- the compound inhibits the reaction [2-(2-fluorobenzamido)benzoate ethyl ester inhibits the reaction [N-Formylmethionine Leucyl-Phenylalanine results in increased positive regulation of superoxide anion generation]], in Neutrophils, Cells, Cultured (PMID 21457779)
- the compound inhibits the reaction [Alprostadil inhibits the reaction [N-Formylmethionine Leucyl-Phenylalanine results in increased positive regulation of superoxide anion generation]], in Neutrophils, Cells, Cultured (PMID 21457779)
- the compound inhibits the reaction [Rolipram inhibits the reaction [N-Formylmethionine Leucyl-Phenylalanine results in increased positive regulation of superoxide anion generation]], in Neutrophils, Cells, Cultured (PMID 21457779)
- the compound inhibits the reaction [Bucladesine affects protein localization], in Caco-2 Cells (PMID 29052767)
- the compound inhibits the reaction [[Bucladesine affects protein localization] which affects the localization of ABCC2 protein], in Caco-2 Cells (PMID 29052767)

Compound: KT 5720 (MeSH C057416)
